Reaction: H2O + NADP+ <-> ADPribose 2'-phosphate + Nicotinamide (SABIO-RK)

Bacillus subtilis: NAD+ nucleosidase (EC 3.2.2.5). Source: The pyridine nucleosidase from Bacillus subtilis. Kinetic properties and enzyme-inhibitor interactions (PMID 241299).
  H2O + NADP+ => Nicotinamide + ADPribose 2'-phosphate; pH 7.5, 37 °C; concentration(unknown compound) 3.2e-05 mg/ml, Km(NADP+) 0.0006 M
Oryctolagus cuniculus: NAD(P)+ nucleosidase (EC 3.2.2.6). Source: Purification and characterization of a pyridine nucleotide glycohydrolase from rabbit spleen (PMID 2613697).
  NADP+ + H2O => Nicotinamide + ADPribose 2'-phosphate; tissue spleen; rate law Michaelis-Menten; pH 6.5, 39 °C; concentration(unknown compound) 0.0037 mg/ml, concentration(NADP+) 0 to 0.004 M, Km(NADP+) 6.2e-05 M, Vmax 5.167e-05 mol s^-1 g^-1, Vmax/Km(NADP+) 0.8333 l g^-1 s^-1
  NADP+ + H2O => ADPribose 2'-phosphate + Nicotinamide; tissue spleen; rate law Michaelis-Menten; pH 6.5, 39 °C; Km(NADP+) 0.00048 M, concentration(unknown compound) 0.0037 mg/ml, concentration(NADP+) 0 to 0.004 M, Vmax/Km(NADP+) 0.225 l g^-1 s^-1, Vmax 0.0001083 mol s^-1 g^-1